Caption: The NCT complex is a global regulator, which acts as both a negative and a positive regulator of a wide range of gene regulation that includes secondary metabolism, cellular transport and sterol biosynthesis as important targets for virulence and azole resistance in A. fumigatus. The NCT complex fine-tunes expression of several genes in the ergosterol biosynthesis pathway and the azole efflux pump encoding cdr1 by directly interacting with their core promoter region. The NCT complex also acts as a key regulator of azole resistance by modulating the expression levels of the transcription factors associated with ergosterol biosynthesis and azole resistance; transcriptional repression of the activator-encoding srbA and atrR genes, and activation of the negative regulator-encoding hapC gene. Therefore, the loss of the NCT complex causes an increased level of cellular ergosterol content and an elevated production of Cdr1B that leads to a multi-drug-resistance phenotype to the azoles as well as the salvage therapeutics amphotericin B and terbinafine.
Paper: The negative cofactor 2 complex is a key regulator of drug resistance in Aspergillus fumigatus. Takanori Furukawa, et al. Nat Commun. 2020;11:427. PMC7194077, F9
Pathway figure: Negative cofactor 2 complex is a key regulator of drug resistance in Aspergillus fumigatus
